Long noncoding RNAs in viral infections
Long noncoding RNAs in viral infections. Puri Fortes, et al. Virus Res. ;212:1-11. PMC4744516, F1

See the text for details. Proteins involved in the antiviral response are in blue. LncRNAs are in red. Ubiquitin is in yellow. P denotes phosphorylation. Activation is shown with an arrow. Inhibition is depicted with an interrupted line.

Possible Homo sapiens genes, matched automatically to the figure's text: TRIM25, MAVS, IRF3, EIF2A, NEAT1, BISPR, BST2, IFITM3, NRAV, NRIR, IFITM1, ISG15
